EC 1.1.1.101: acylglycerone-phosphate reductase (BRENDA)
Reaction: 1-palmitoylglycerol 3-phosphate + NADP+ = Palmitoylglycerone phosphate + NADPH + H+
Class: Oxidoreductases > Acting on the CH-OH group of donors > With NAD+ or NADP+ as acceptor
Synonyms: 1-acylglycerol-3-phosphate:NADP+ oxidoreductase, acyl/alkyl dihydroxyacetone-phosphate reductase, acyldihydroxyacetone phosphate reductase, acyldihydroxyacetone-phosphate oxidoreductase, acyldihydroxyacetone-phosphate:NADPH oxidoreductase, palmitoyl dihydroxyacetone phosphate reductase, palmitoyl-dihydroxyacetone-phosphate reductase, palmitoyldihydroxyacetone-phosphate reductase, reductase, palmitoyl dihydroxyacetone phosphate
KEGG pathways: Ether lipid metabolism; Glycerophospholipid metabolism
MetaCyc pathways: phosphatidate biosynthesis (yeast); plasmalogen biosynthesis I (aerobic)

Protein:
- Cavia porcellus, Rattus norvegicus, Mus musculus, Homo sapiens [LaBelle 1972, Ghosh 1986, Webber 1987, Datta 1990, Hajra 1992, Hajra 2000]
- Charles River CD strain; Rattus norvegicus, Rattus norvegicus Charles River CD [Ballas 1981]
- Sprague-Dawley strain; Rattus norvegicus, Rattus norvegicus Sprague-Dawley [Hajra 1979]
- slc1 deletion strain YMN5; wild-type strain; Saccharomyces cerevisiae [Athenstaedt 1999]
- stock 427, causative agent of nagana in domestic animals; Trypanosoma brucei [Opperdoes 1984]
- tpa1 mutant strain; Saccharomyces cerevisiae tpa1 [Minskoff 1994]
- tpa1 mutant strain; wild-type strain; Saccharomyces cerevisiae [Minskoff 1994]
- wild-type strain; Saccharomyces cerevisiae [Racenis 1992, Athenstaedt 2000]

Natural substrates and products:
- acyldihydroxyacetone phosphate + NADPH -> 1-acyl-sn-glycerol 3-phosphate + NADP+ (acyldihydroxyacetone phosphate pathway); Homo sapiens, Saccharomyces cerevisiae, Saccharomyces cerevisiae tpa1 [Webber 1987, Racenis 1992, Minskoff 1994]
- acyldihydroxyacetone phosphate + NADPH -> 1-acyl-sn-glycerol 3-phosphate + NADP+ (enzyme links acyldihydroxyacetone phosphate pathway intermediates to cellular glycerolipid biosynthesis); Cavia porcellus [Datta 1990]
- acyldihydroxyacetone phosphate + NADPH -> 1-acyl-sn-glycerol 3-phosphate + NADP+ (reaction in non-ether lipids biosynthesis); Cavia porcellus, Rattus norvegicus, Rattus norvegicus Sprague-Dawley, Mus musculus, Saccharomyces cerevisiae, Saccharomyces cerevisiae tpa1 [LaBelle 1972, Hajra 1979, Ghosh 1986, Racenis 1992, Minskoff 1994, Athenstaedt 1999, Athenstaedt 2000]
- acyldihydroxyacetone phosphate + NADPH -> 1-acyl-sn-glycerol 3-phosphate + NADP+ (reaction involved during conversion of 3T3-L1 preadipocytes to adipocytes); Mus musculus [Hajra 2000]
- alkyldihydroxyacetone phosphate + NADPH + H+ -> 1-alkyl-sn-glycerol 3-phosphate + NADP+ (acyldihydroxyacetone phosphate pathway); Homo sapiens, Saccharomyces cerevisiae [Webber 1987, Racenis 1992]
- alkyldihydroxyacetone phosphate + NADPH + H+ -> 1-alkyl-sn-glycerol 3-phosphate + NADP+ (enzyme links acyldihydroxyacetone phosphate pathway intermediates to cellular glycerolipid biosynthesis); Cavia porcellus [Datta 1990]
- alkyldihydroxyacetone phosphate + NADPH + H+ -> 1-alkyl-sn-glycerol 3-phosphate + NADP+ (reaction in ether lipids biosynthesis); Cavia porcellus, Rattus norvegicus, Mus musculus, Saccharomyces cerevisiae [LaBelle 1972, Hajra 1979, Ghosh 1986, Racenis 1992]
- alkyldihydroxyacetone phosphate + NADPH + H+ -> 1-alkyl-sn-glycerol 3-phosphate + NADP+ (reaction involved during conversion of 3T3-L1 preadipocytes to adipocytes); Mus musculus [Hajra 2000]

Substrates and products:
- acyldihydroxyacetone phosphate + NADPH -> 1-acyl-sn-glycerol 3-phosphate + NADP+; Cavia porcellus, Rattus norvegicus, Rattus norvegicus Sprague-Dawley, Rattus norvegicus Charles River CD, Trypanosoma brucei, Mus musculus, Homo sapiens, Saccharomyces cerevisiae [LaBelle 1972, Hajra 1979, Ballas 1981, Opperdoes 1984, Ghosh 1986, Webber 1987, Datta 1990, Racenis 1992, Hajra 1992, Athenstaedt 2000, Hajra 2000]
- acyldihydroxyacetone phosphate + NADPH -> 1-acyl-sn-glycerol 3-phosphate + NADP+ (product: i.e. lysophosphatidic acid); Saccharomyces cerevisiae, Saccharomyces cerevisiae tpa1 [Minskoff 1994, Athenstaedt 1999]
- alkyldihydroxyacetone phosphate + NADPH + H+ -> 1-alkyl-sn-glycerol 3-phosphate + NADP+; Cavia porcellus, Rattus norvegicus, Rattus norvegicus Sprague-Dawley, Rattus norvegicus Charles River CD, Trypanosoma brucei, Mus musculus, Homo sapiens, Saccharomyces cerevisiae [LaBelle 1972, Hajra 1979, Ballas 1981, Opperdoes 1984, Ghosh 1986, Webber 1987, Datta 1990, Racenis 1992, Hajra 1992, Hajra 2000]
- alkyldihydroxyacetone phosphate + NADPH + H+ -> 1-alkyl-sn-glycerol 3-phosphate + NADP+ (ether analog of acyl dihydroxyacetone phosphate); Cavia porcellus, Rattus norvegicus [Ghosh 1986]
- hexadecyl dihydroxyacetone phosphate + NADH + H+ <=> 1-hexadecyl-sn-glycerol 3-phosphate + NAD+; Cavia porcellus [Ghosh 1986, Datta 1990, Hajra 1992]
- hexadecyldihydroxyacetone phosphate + NADPH -> 1-hexadecyl-sn-glycerol 3-phosphate + NADP+; Cavia porcellus, Rattus norvegicus, Rattus norvegicus Sprague-Dawley, Rattus norvegicus Charles River CD, Trypanosoma brucei, Homo sapiens, Saccharomyces cerevisiae, Saccharomyces cerevisiae tpa1 [LaBelle 1972, Hajra 1979, Ballas 1981, Opperdoes 1984, Ghosh 1986, Webber 1987, Datta 1990, Racenis 1992, Hajra 1992, Minskoff 1994]
- palmitoylglycerone phosphate + NADPH -> 1-palmitoylglycerol 3-phosphate + NADP+ (i.e. palmitoyldihydroxyacetone phosphate); Cavia porcellus, Rattus norvegicus, Rattus norvegicus Sprague-Dawley, Rattus norvegicus Charles River CD, Trypanosoma brucei, Saccharomyces cerevisiae [LaBelle 1972, Hajra 1979, Ballas 1981, Opperdoes 1984, Ghosh 1986, Datta 1990, Racenis 1992, Hajra 1992]

Cofactors:
- NADH; Cavia porcellus, Rattus norvegicus [LaBelle 1972, Ghosh 1986]
- NADH (at high concentrations, rat liver); Rattus norvegicus [LaBelle 1972]
- NADH (can substitute for NADPH); Cavia porcellus [Datta 1990]
- NADH (can substitute for NADPH with very low activity and affinity); Cavia porcellus [Hajra 1992]
- NADPH (hydrogen from B-side of nicotinamide ring is transferred to reduce keto substrates); Cavia porcellus, Rattus norvegicus, Trypanosoma brucei, Mus musculus, Homo sapiens, Saccharomyces cerevisiae [LaBelle 1972, Hajra 1979, Ballas 1981, Opperdoes 1984, Ghosh 1986, Webber 1987, Datta 1990, Racenis 1992, Hajra 1992, Minskoff 1994, Athenstaedt 1999, Athenstaedt 2000, Hajra 2000]
- NADPH (specific for NADPH); Cavia porcellus, Rattus norvegicus, Saccharomyces cerevisiae [LaBelle 1972, Racenis 1992, Athenstaedt 1999, Athenstaedt 2000]

Activators (+):
- Clofibrate (activation); Mus musculus [Ghosh 1986]
- dihydroxyacetone (activation, used as carbon source in wild type cell cultures, greater activity compared to activity in glucose-grown cells); Saccharomyces cerevisiae [Minskoff 1994]
- EDTA (activation, acyldihydroxyacetone phosphate as substrate); Cavia porcellus, Rattus norvegicus [LaBelle 1972]
- ethanol (activation, used as nonfermentable carbon source in wild type and tpa1 mutant cell cultures, greater activity compared to activity in glucose-grown cells); Saccharomyces cerevisiae [Minskoff 1994]
- glycerol (activation, used as nonfermentable carbon source in wild type cell cultures, greater activity compared to activity in glucose-grown cells); Saccharomyces cerevisiae [Minskoff 1994]
- glycerol/ethanol (activation, used as nonfermentable carbon source in wild type cell cultures, greater activity compared to activity in glucose-grown cells); Saccharomyces cerevisiae [Minskoff 1994]
- phosphatidylcholine (micelles, activation, in presence of Triton X-100, slight stimulation at low concentrations); Cavia porcellus [Datta 1990]
- phosphatidylglycerol (micelles, activation, in presence of Triton X-100, slight stimulation at low concentrations); Cavia porcellus [Datta 1990]
- Triton X-100 (activation); Rattus norvegicus [Ballas 1981]
- Triton X-100 (destabilizes during solubilization); Cavia porcellus [Datta 1990]

Inhibitors (-):
- DTNB and thiols; stable to N-ethylmaleimide; Cavia porcellus [Ghosh 1986]
- stable to N-ethylmaleimide; Cavia porcellus [Datta 1990]
- alkyldihydroxyacetone phosphate (at high concentrations); Cavia porcellus [Ghosh 1986]
- chymotrypsin (inactivation); Rattus norvegicus [Ballas 1981]
- divalent cations (i.e. Cu2+, Co2+, Ca2+, Mg2+, Mn2+, Ni2+, Zn2+, strong inhibition); Saccharomyces cerevisiae [Racenis 1992]
- EDTA (weak inhibition); Saccharomyces cerevisiae [Racenis 1992]
- F- (weak inhibition); Saccharomyces cerevisiae [Racenis 1992]
- N-ethylmaleimide (not inhibitory); Cavia porcellus [Datta 1990]
- N-ethylmaleimide (strong inhibitor); Saccharomyces cerevisiae [Racenis 1992]
- NADP+; Cavia porcellus [Datta 1990]
- NADP+ (competitive to NADPH); Cavia porcellus [Ghosh 1986]
- palmitoyl-CoA; Cavia porcellus [Ghosh 1986]
- palmitoyl-CoA (competitive to NADPH, not to alkyldihydroxyacetone phosphate); Cavia porcellus [Datta 1990]
- Palmitoyldihydroxyacetone phosphate (competitive to hexadecyldihydroxyacetone phosphate); Cavia porcellus [Datta 1990]
- PCMB; Cavia porcellus [Datta 1990]
- phosphatidylcholine (at high concentrations); Cavia porcellus [Datta 1990]
- phosphatidylethanolamine; Cavia porcellus [Datta 1990]
- phosphatidylglycerol (at high concentrations); Cavia porcellus [Datta 1990]
- phosphatidylinositol; Cavia porcellus [Datta 1990]
- Trypsin (inactivation); Rattus norvegicus, Cavia porcellus [Ballas 1981, Ghosh 1986]

KM:
- 0.005 mM for NADPH (cosubstrate hexadecyldihydroxyacetone phosphate, brain); Rattus norvegicus [LaBelle 1972]
- 0.0051 mM for NADPH (skin fibroblasts, normal cells); Homo sapiens [Webber 1987]
- 0.0054 mM for NADPH (skin Zellwenger syndrome fibroblasts); Homo sapiens [Webber 1987]
- 0.007 mM for NADPH (cosubstrate palmitoyldihydroxyacetone phosphate, brain); Rattus norvegicus [LaBelle 1972]
- 0.01 mM for NADPH; Rattus norvegicus [Ghosh 1986]
- 0.01 mM for NADPH (Km-value below: hexadecyldihydroxyacetone phosphate + NADPH, microsomal enzyme); Cavia porcellus [Ghosh 1986]
- 0.01 mM for NADPH (ascites microsomes); Cavia porcellus, Rattus norvegicus [LaBelle 1972]
- 0.015 mM for NADPH (cosubstrate hexadecyldihydroxyacetone phosphate); Saccharomyces cerevisiae [Racenis 1992]
- 0.015 mM for NADPH (cosubstrate palmitoydihydroxyacetone phosphate); Cavia porcellus [Hajra 1992]
- 0.0154 mM for Palmitoyldihydroxyacetone phosphate; Cavia porcellus [Datta 1990]
- 0.02 mM for NADPH; Cavia porcellus, Saccharomyces cerevisiae [Datta 1990, Racenis 1992]
- 0.02 mM for NADPH (,cosubstrate hexadecyldihydroxyacetone phosphate, microsomal enzyme); Cavia porcellus [Ghosh 1986]
- 0.02 mM for NADPH (cosubstrate hexadecyldihydroxyacetone phosphate); Cavia porcellus [Hajra 1992]
- 0.02 mM for NADPH (cosubstrate palmitoyldihydroxyacetone phosphate, microsomal enzyme); Cavia porcellus [Ghosh 1986]
- 0.021 mM for Hexadecyldihydroxyacetone phosphate; Cavia porcellus [Datta 1990]
- 0.021 mM for Hexadecyldihydroxyacetone phosphate (cosubstrate NADPH); Cavia porcellus [Hajra 1992]
- 0.05 mM for NADPH (hexadecyldihydroxyacetone phosphate, peroxisomal enzyme); Cavia porcellus [Ghosh 1986]
- 0.05 mM for NADPH (liver mitochondria); Cavia porcellus [LaBelle 1972]
- 0.06 mM for NADPH (cosubstrate palmitoyldihydroxyacetone phosphate, peroxisomal enzyme); Cavia porcellus [Ghosh 1986]
- 0.07 mM for NADPH (in presence of NADP+, microsomal enzyme); Cavia porcellus [Ghosh 1986]
- 0.08 mM for NADH (cosubstrate hexadecyldihydroxyacetone phosphate, microsomal enzyme, NADPH, cosubstrate hexadecyldihydroxyacetone phosphate, peroxisomal enzyme); Cavia porcellus [Ghosh 1986]
- 0.08 mM for NADH (enzyme isolated from microsome); Cavia porcellus [Ghosh 1986]
- 0.13 mM for NADPH (in presence of NADP+, peroxisomal enzyme); Cavia porcellus [Ghosh 1986]
- 0.8 mM for NADH (cosubstrate hexadecyldihydroxyacetone phosphate, peroxisomal enzyme); Cavia porcellus [Ghosh 1986]
- 0.8 mM for NADH (enzyme isolated from peroxisome); Cavia porcellus [Ghosh 1986]
- 1.7 mM for NADH; Cavia porcellus [Datta 1990, Hajra 1992]

kcat:
- 100 s-1 for NADPH; Cavia porcellus [Datta 1990]

Specific activity:
- 0.00158 µmol/min/mg; Rattus norvegicus [Ballas 1981]
- 0.00393 µmol/min/mg (glucose grown cells); Saccharomyces cerevisiae [Minskoff 1994]
- 0.00546 µmol/min/mg (light mitochondrial fraction); Rattus norvegicus [Hajra 1979]
- 0.0101 µmol/min/mg (at day 0 during differentiation induced by insulin, dexamethasone, and methylisobutylxanthine); Mus musculus [Hajra 2000]
- 0.0186 µmol/min/mg (light mitochondrial fraction); Mus musculus [Ghosh 1986]
- 0.0296 µmol/min/mg (light mitochondrial fraction, clofibrate-fed animals); Mus musculus [Ghosh 1986]
- 62.5 µmol/min/mg; Cavia porcellus [Datta 1990, Hajra 1992]

Source tissue:
- adipose tissue; Rattus norvegicus [LaBelle 1972]
- ascites tumor cell (grown in the abdomen of swiss white mice); Cavia porcellus, Rattus norvegicus [LaBelle 1972]
- brain; Rattus norvegicus [LaBelle 1972]
- heart; Rattus norvegicus [LaBelle 1972]
- kidney; Rattus norvegicus [LaBelle 1972]
- liver; Cavia porcellus, Rattus norvegicus, Mus musculus [LaBelle 1972, Hajra 1979, Ballas 1981, Ghosh 1986, Datta 1990, Hajra 1992]
- lung; Cavia porcellus [LaBelle 1972]
- preadipocyte (3T3-L1, fibroblast-like cell); Mus musculus [Hajra 2000]
- skin fibroblast (Zellweger syndrome cell lines GM0228 and GM4340 and normal control cells); Homo sapiens [Webber 1987]
- spleen; Cavia porcellus [LaBelle 1972]
- testis; Cavia porcellus, Rattus norvegicus [LaBelle 1972]

Subunits:
- 27% hydrophobic amino acids by amino acid analysis; Cavia porcellus [Datta 1990]
- monomer (1 * 60000, SDS-PAGE); Cavia porcellus [Datta 1990, Hajra 1992]

Molecular weight:
- 33000 Da (lipid particles from wild type, systematic amino acid sequence analysis by mass spectrometry); Saccharomyces cerevisiae [Athenstaedt 2000]
- 60000 Da (1 * 60000, SDS-PAGE); Cavia porcellus [Datta 1990, Hajra 1992]
- 70000-75000 Da (gel filtration); Cavia porcellus [Datta 1990]
- 75000 Da (liver peroxisomes, gel filtration in the presence of octylglucoside); Cavia porcellus [Hajra 1992]

pH optimum:
- 6.5; Cavia porcellus [Ghosh 1986]
- 6.5-7.5 (broad optimum); Cavia porcellus, Rattus norvegicus [LaBelle 1972, Hajra 1992]
- 6.7-7.2 (broad optimum); Saccharomyces cerevisiae [Racenis 1992]

pH range:
- 5.5-8.2 (about half-maximal activity at pH 5.5 and 8.2); Cavia porcellus [Ghosh 1986]

Temperature optimum:
- 40 °C; Saccharomyces cerevisiae [Racenis 1992]

Temperature range:
- 28-43 °C (about half-maximal activity at 28°C and 43°C); Saccharomyces cerevisiae [Racenis 1992]

Thermal stability:
- 100 °C (complete inactivation after 10 min); Cavia porcellus, Rattus norvegicus [LaBelle 1972]
- 30 °C (10 min stable below); Saccharomyces cerevisiae [Racenis 1992]
- 4 °C (stable for 4-6 weeks in the presence of octylglucoside and NADPH); Cavia porcellus [Hajra 1992]
- 45 °C (t1/2: 10 min); Saccharomyces cerevisiae [Racenis 1992]
- 50 °C (t1/2: 15 min, control fibroblasts, t1/2: 20 min, Zellweger syndrome fibroblasts); Homo sapiens [Webber 1987]
- 55 °C (10% loss of activity after 15 min, NADPH enhances thermal stability); Cavia porcellus [Ghosh 1986]

Stability:
- chymotrypsin inactivates; Rattus norvegicus [Ballas 1981]
- DTT stabilizes during storage; Cavia porcellus [Datta 1990]
- freeze-thawing leads to rapid loss of activity; Cavia porcellus [Datta 1990]
- freeze-thawing, stable after several cycles; Cavia porcellus, Rattus norvegicus [LaBelle 1972]
- high ionic strength facilitates solubilization with neutral or anionic detergents; Cavia porcellus [Datta 1990]
- NADPH enhances thermal stability; Cavia porcellus [Ghosh 1986]
- NADPH stabilizes during storage and solubilization; Cavia porcellus [Datta 1990]
- stable toward high concentrations of N-ethylmaleimide or DTNB; Cavia porcellus [Ghosh 1986]
- thiols stabilize solubilized enzyme; Cavia porcellus [Ghosh 1986]
- Triton X-100, enzyme becomes unstable during solubilization unless NADPH and 1 M KCl are present; Cavia porcellus [Datta 1990]
- Triton X-100, stable to solubilization in the presence of high salt concentrations; Cavia porcellus [Ghosh 1986]
- trypsin inactivates; Rattus norvegicus, Cavia porcellus [Ballas 1981, Ghosh 1986]
- unstable in the absence of NADPH; Cavia porcellus [Hajra 1992]
- unstable on freezing and thawing; Cavia porcellus [Hajra 1992]

Storage:
- -20°C, membrane fraction stable; Saccharomyces cerevisiae [Racenis 1992]
- -80°C, membrane fraction stable; Saccharomyces cerevisiae [Racenis 1992]
- 4°C, stable in the presence of DTT and NADPH, 1 month; Cavia porcellus [Datta 1990]

Organic solvents:
- Glycerol (stabilizes); Cavia porcellus [Datta 1990]

Cloning:
- expression in Escherichia coli, YIL124w is the structural gene of the enzyme; Saccharomyces cerevisiae [Athenstaedt 2000]

Purification:
- affinity chromatography on NADPH-agarose gel matrix; Cavia porcellus [Datta 1990, Hajra 1992]
- partial, solubilization; Cavia porcellus [Ghosh 1986]

References:
[LaBelle 1972] LaBelle, E.F.; Hajra, A.K. Enzymatic reduction of alkyl and acyl derivatives of dihydroxyacetone phosphate by reduced pyridine nucleotides (1972), J. Biol. Chem., 247, 5825-5834.
[Hajra 1979] Hajra, A.K.; Burke, C.L.; Jones, C.L. Subcellular localization of acyl coenzyme A: dihydroxyacetone phosphate acyltransferase in rat liver peroxisomes (microbodies) (1979), J. Biol. Chem., 254, 10896-10900.
[Ballas 1981] Ballas, L.M.; Bell, R.M. Topography of glycerolipid synthetic enzymes. Synthesis of phosphatidylserine, phosphatidylinositol and glycerolipid intermediates occurs on the cytoplasmic surface of rat liver microsomal vesicles (1981), Biochim. Biophys. Acta, 665, 586-595.
[Opperdoes 1984] Opperdoes, F.R. Localization of the initial steps in alkoxyphospholipid biosynthesis in glycosomes (microbodies) of Trypanosoma brucei (1984), FEBS Lett., 169, 35-39.
[Ghosh 1986] Ghosh, M.K.; Hajra, A.K. Subcellular distribution and properties of acyl/alkyl dihydroxyacetone phosphate reductase in rodent livers (1986), Arch. Biochem. Biophys., 245, 523-530.
[Webber 1987] Webber, K.O.; Datta, N.S.; Hajra, A.K. Properties of the enzymes catalyzing the biosynthesis of lysophosphatidate and its ether analog in cultured fibroblasts from Zellweger syndrome patients and normal controls (1987), Arch. Biochem. Biophys., 254, 611-620.
[Datta 1990] Datta, S.C.; Ghosh, M.K.; Hajra, A.K. Purification and properties of acyl/alkyl dihydroxyacetone-phosphate reductase from guinea pig liver peroxisomes (1990), J. Biol. Chem., 265, 8268-8274.
[Racenis 1992] Racenis, P.V.; Lai, J.L.; Das, A.K.; Mullick, P.C.; Hajra, A.K.; Greenberg, M.L. The acyl dihydroxyacetone phosphate pathway enzymes for glycerolipid biosynthesis are present in the yeast Saccharomyces cerevisiae (1992), J. Bacteriol., 174, 5704-5710.
[Hajra 1992] Hajra, A.K.; Datta, S.C.; Ghosh, M.K. Acyl/alkyldihydroxyacetone phosphate reductase from guinea pig liver peroxisomes (1992), Methods Enzymol., 209, 402-407.
[Minskoff 1994] Minskoff, S.A.; Racenis, P.V.; Granger, J.; Larkins, L.; Hajra, A.K.; Greenberg, M.L. Regulation of phosphatidic acid biosynthetic enzymes in Saccharomyces cerevisiae (1994), J. Lipid Res., 35, 2254-2262.
[Athenstaedt 1999] Athenstaedt, K.; Weys, S.; Paltauf, F.; Daum, G. Redundant systems of phosphatidic acid biosynthesis via acylation of glycerol-3-phosphate or dihydroxyacetone phosphate in the yeast Saccharomyces cerevisiae (1999), J. Bacteriol., 181, 1458-1463.
[Athenstaedt 2000] Athenstaedt, K.; Daum, G. 1-Acyldihydroxyacetone-phosphate reductase (Ayr1p) of the yeast Saccharomyces cerevisiae encoded by the open reading frame YIL124w is a major component of lipid particles (2000), J. Biol. Chem., 275, 235-240.
[Hajra 2000] Hajra, A.K.; Larkins, L.K.; Das, A.K.; Hemati, N.; Erickson, R.L.; MacDougald, O.A. Induction of the peroxisomal glycerolipid-synthesizing enzymes during differentiation of 3T3-L1 adipocytes. Role in triacylglycerol synthesis (2000), J. Biol. Chem., 275, 9441-9446.